Organism: Homo sapiens

Regulation collected from pathway and interaction resources:
FOXP3 (Forkhead box protein P3) regulates transcription of [this gene product] [HTRIdb; PMID 20554955]
STAT1 (Signal transducer and activator of transcription 1-alpha/beta) induces transcription of [this gene product] [DoRothEA-A, HOCOMOCO, ORegAnno, DoRothEA confidence A; PMID 22951020]
Binding partners, no direction known: TOM1L1 [HPRD, SPIKE; PMID 16169070]

Intercellular roles and location: intracellular

Target: PWP2
Identifier: Q15269
Protein name: Periodic tryptophan protein 2 homolog